Pathway figure: Type I interferon in the treatment of COVID‐19
Paper: The role of type I interferon in the treatment of COVID‐19. Fatemeh Sodeifian, et al. J Med Virol. 2022 Jan;94(1):63-81. PMC8662121, F1
Automatic matches of the figure's words to Homo sapiens gene names (unchecked): ACE2, MAVS, TLR4, MYD88, TBK1, TLR3, IRF3, IRF7, TLR7, TLR8

Caption: Innate immune response In the first step, infectious viral particles (PAMPs) were sensed through PRRs. SARS‐CoV‐2 is detected through endosomal PRRs including TLR 3, 7, 8, and 9 and/or through cytoplasmic PRRs such as MDA5 and RIG‐1. Moreover, the virus can be sensed through TLR4, which is localized in the cell membrane. Following TLRs activation, NF‐'kB's transcription factor induces inflammatory cytokines, whereas activated MDA5 and RIG‐1 recruit IRF3 and IRF7 for interferon production. When interferon binds its receptor, IFRAR1/2, an IFN‐induced signaling pathway is initiated, resulting in the recruitment of JAK‐1 and TYK. JAK‐1 and TYK activation trigger the phosphorylation of the signal transducer and activator of transcription (STAT)1 and 2, respectively. Subsequently, an IFN‐stimulated gene factor 3 (ISGF3) complex is formed, containing STAT1, STAT2, and IRF‐9. This complex translocated to the nucleus and increases the expression of IFN‐stimulated genes (ISGs). ISGs translation and posttranslational modification trigger antiviral action interferons, including Inhibition of mRNA inhibition, RNA degradation, RNA editing, and the initiation of T cell response, and NO synthesis. IFN, interferon; IRF, IFN regulatory factor; MDA, melanoma differentiation‐associated protein; mRNA, messenger RNA; PRRs, pattern recognition receptors; RIG, retinoic acid‐inducible gene‐1‐like receptor; SARS‐CoV‐2, severe acute respiratory syndrome coronavirus 2; TLR, Toll‐like receptor
